Regulon: Rex regulon
Organism: Clostridium bartlettii DSM 16795
Source: RegPrecise 3
Regulator type: Transcription factor
Regulation mode: repressor
Size: 19 genes in 9 operons
Method: comparative genomics reconstruction; positions are relative to the first gene's start codon
Biological process: Energy metabolism
Effector: NADH
Regulator family: Rex
Regulator locus tag: CLOBAR_00711, CLOBAR_01830
Regulog: Rex - Clostridia-2

Regulated operons:
Operon nadA-nadB-nadC
  Site: AAATTAAAAATTTAACTA at -113 (score 4.7)
  nadA (CLOBAR_00531): Quinolinate synthetase (EC 4.1.99.-)
  nadB (CLOBAR_00532): L-aspartate oxidase (EC 1.4.3.16)
  nadC (CLOBAR_00533): Quinolinate phosphoribosyltransferase [decarboxylating] (EC 2.4.2.19)
Operon rex
  Sites: TTGGTATAATATAATCAA at -99 (score 4.1); TTGTTATGAAAATATTAA at -37 (score 4)
  rex (CLOBAR_00711): Redox-sensitive transcriptional regulator Rex
Operon rex
  Site: ATAATATATTATTAACTA at -156 (score 4.3)
  rex (CLOBAR_01830): Redox-sensitive transcriptional regulator Rex
Operon adhE
  Sites: ATGATAAAAAAATAACAA at -188 (score 5.5); ATGTTAAACAAATAACAA at -130 (score 5.3); AGGTTAATAATATAACAT at -106 (score 4.8)
  adhE (CLOBAR_00502): Alcohol dehydrogenase (EC 1.1.1.1), Fe-dependent; Acetaldehyde dehydrogenase (EC 1.2.1.10)
Operon hydC-hydB-hydA
  Sites: ATGTTAAAAAAGTATCAT at -169 (score 4.9); TATTTAAATTTTTAAAAA at -125 (score 4.4)
  hydC (CLOBAR_00902): NAD-reducing Fe-hydrogenase, subunit HydC (EC 1.12.7.2)
  hydB (CLOBAR_00901): NAD-reducing Fe-hydrogenase, subunit HydB (EC 1.12.7.2)
  hydA (CLOBAR_00900): NAD-reducing Fe-hydrogenase, subunit HydA (EC 1.12.7.2)
Operon hydC-hydB
  Site: TAGATAATTAAATAAAAA at -128 (score 4.7)
  hydC (CLOBAR_00255): NAD-reducing Fe-hydrogenase, subunit HydC (EC 1.12.7.2)
  hydB (CLOBAR_00256): NAD-reducing Fe-hydrogenase, subunit HydB (EC 1.12.7.2)
Operon glcA-PF09861-etfB-etfB-etfA-glcD
  Sites: TTTTTATTAATTTAAAAT at -138 (score 4.3); ATGTTAATAAATAAACAA at -119 (score 5.2)
  glcA (CLOBAR_02282): Glycolate permease
  PF09861 (CLOBAR_02281): Protein of unknown function DUF2088
  etfB (CLOBAR_02280): Electron transfer flavoprotein beta-subunit
  etfB (CLOBAR_02279): Electron transfer flavoprotein beta-subunit
  etfA (CLOBAR_02278): Electron transfer flavoprotein alpha-subunit
  glcD (CLOBAR_02277): Glycolate oxidase (EC 1.1.99.14), FAD/FMN-containing
Operon CD2707
  Site: ACGTTAAGAATTTAACAA at -91 (score 4.9)
  CD2707 (CLOBAR_02221): Transport protein, MFS family
Operon lldD
  Site: ATGTTAAAAAAATAACAT at -94 (score 5.5)
  lldD (CLOBAR_01995): L-lactate dehydrogenase
